Pathway figure: Counteracting Parkin
Paper: Counteracting PINK/Parkin Deficiency in the Activation of Mitophagy: A Potential Therapeutic Intervention for Parkinson’s Disease. Alice Nardin, et al. Curr Neuropharmacol. 2016 Apr;14(3):250-259. PMC4857628, F1
Text mining of the figure suggests these Homo sapiens genes: ATG12, PRKN, MAP1LC3A

Caption: Counteracting Parkin. The cartoon illustrates the rational behind the potential therapeutic advantages of identifying DUBs that oppose Parkin in the ubiquitination of its target. In vivo evidences suggest that suppression of specific DUBs is sufficient to promote mitophagy in the absence of Parkin or PINK1, via stabilization of the ubiquitinated forms of Parkin substrates. Therefore, suppression of specific DUB activity might be instrumental for the activation of mitochondria clearance pathway downstream PINK1/Parkin and can offer a therapeutic approach to ameliorate PD phenotype.
